Target: ALG12
Organism: Homo sapiens
Identifier: Q9BV10
Protein name: Dol-P-Man:Man(7)GlcNAc(2)-PP-Dol alpha-1,6-mannosyltransferase

Regulation collected from pathway and interaction resources:
- ETS1 (Protein C-ets-1) induces transcription of ALG12 [NTNU.Curated; PMID 23818223]
- YY1 (Transcriptional repressor protein YY1) induces transcription of ALG12 [ENCODE-proximal, ExTRI, NTNU.Curated; PMID 23818223]

Intercellular roles and location: intracellular, transmembrane